Regulon: AmtR regulon
Species: Mycobacterium abscessus ATCC 19977
Database: RegPrecise 3
Biological process: Nitrogen metabolism
Effector: GlnK-AMP, signal transduction protein
Regulator family: TetR
Regulator locus tag: MAB_4089c
Regulog: AmtR - Mycobacteriaceae
Regulator type: Transcription factor
Regulation mode: repressor
Size: 5 genes in 2 operons
Method: comparative genomics reconstruction; positions are relative to the first gene's start codon

Regulated operons:
Operon uctT-amt1-amt2-ucaA
  Site: TTTACCTATCGCCTGACAGATATT at -101 (score 5.9)
  uctT (MAB_4090): Urea carboxylase-related transporter, Amino acid permease family
  amt1 (MAB_4091): Urea carboxylase-related aminomethyltransferase (EC 2.1.2.10)
  amt2 (MAB_4092): Urea carboxylase-related aminomethyltransferase (EC 2.1.2.10)
  ucaA (MAB_4093): Urea carboxylase (EC 6.3.4.6)
Operon amtR
  Site: AATATCTGTCAGGCGATAGGTAAA at -183 (score 5.9)
  amtR (MAB_4089c): Transcriptional regulator of urea utilization, TetR family
